A biochemical reaction

Equation
Farnesoic acid + [Reduced NADPH---hemoprotein reductase] + Oxygen <=> Juvenile hormone III acid + [Oxidized NADPH---hemoprotein reductase] + H2O

Compounds
  H2O (C00001, H2O)
  Oxygen (C00007, O2)
  [Reduced NADPH---hemoprotein reductase] (C03024)
  [Oxidized NADPH---hemoprotein reductase] (C03161)
  Farnesoic acid (C16502, C15H24O2)
  Juvenile hormone III acid (C16504, C15H24O3)

Substrate-product pairs
  Farnesoic acid / Juvenile hormone III acid (RC00201)

Pathways
  Insect hormone biosynthesis (map00981)
  Metabolic pathways (map01100)

Modules
  Juvenile hormone biosynthesis, insects, farnesyl-PP => juvenile hormone III (M01047)

This reaction is (2E,6E)-farnesoate,[reduced NADPH---hemoprotein reductase]:oxygen oxidoreductase.
KEGG reaction R10925

Enzymes
  farnesoate epoxidase (EC 1.14.14.128)
  Transferred to 1.14.14.128 (EC 1.14.13.203)

Orthologs
  methyl farnesoate epoxidase / farnesoate epoxidase (CYP15A1_C1, K14937)

Cross-references
  RHEA: 43727
